Organism: Bos taurus
Source: CORUM
Purification: blue native page; prediction
Reference: PMID 15317750

Subunits (16):
- NDUFV2 (NADH:ubiquinone oxidoreductase core subunit V2): NADH dehydrogenase [ubiquinone] flavoprotein 2, mitochondrial
- NDUFS8 (NADH:ubiquinone oxidoreductase core subunit S8): NADH dehydrogenase [ubiquinone] iron-sulfur protein 8, mitochondrial
- NDUFS4 (NADH:ubiquinone oxidoreductase subunit S4): NADH dehydrogenase [ubiquinone] iron-sulfur protein 4, mitochondrial
- NDUFA11 (NADH:ubiquinone oxidoreductase subunit A11): NADH dehydrogenase [ubiquinone] 1 alpha subcomplex subunit 11
- NDUFV1 (NADH:ubiquinone oxidoreductase core subunit V1): NADH dehydrogenase [ubiquinone] flavoprotein 1, mitochondrial
- NDUFS6 (NADH:ubiquinone oxidoreductase subunit S6): NADH dehydrogenase [ubiquinone] iron-sulfur protein 6, mitochondrial
- NDUFV3 (NADH:ubiquinone oxidoreductase subunit V3): NADH dehydrogenase [ubiquinone] flavoprotein 3, mitochondrial
- NDUFA13 (NADH:ubiquinone oxidoreductase subunit A13): NADH dehydrogenase [ubiquinone] 1 alpha subcomplex subunit 13
- NDUFA2 (NADH:ubiquinone oxidoreductase subunit A2): NADH dehydrogenase [ubiquinone] 1 alpha subcomplex subunit 2
- NDUFS3 (NADH:ubiquinone oxidoreductase core subunit S3): NADH dehydrogenase [ubiquinone] iron-sulfur protein 3, mitochondrial
- NDUFA5 (NADH:ubiquinone oxidoreductase subunit A5): NADH dehydrogenase [ubiquinone] 1 alpha subcomplex subunit 5
- NDUFS2 (NADH:ubiquinone oxidoreductase core subunit S2): NADH dehydrogenase [ubiquinone] iron-sulfur protein 2, mitochondrial
- NDUFA7 (NADH:ubiquinone oxidoreductase subunit A7): NADH dehydrogenase [ubiquinone] 1 alpha subcomplex subunit 7
- NDUFS1 (NADH:ubiquinone oxidoreductase core subunit S1): NADH-ubiquinone oxidoreductase 75 kDa subunit, mitochondrial
- NDUFS7 (NADH:ubiquinone oxidoreductase core subunit S7): NADH dehydrogenase [ubiquinone] iron-sulfur protein 7, mitochondrial
- NDUFA12 (NADH:ubiquinone oxidoreductase subunit A12): NADH dehydrogenase [ubiquinone] 1 alpha subcomplex subunit 12

Complex: Respiratory chain complex I (lambda subunit) mitochondrial
Complex I couples the transfer of two electrons from NADH to ubiquinone to the translocation of four protons across the mitochondrial inner membrane.Complex I is an L-shaped molecule with one arm embedded in the mitochondrial inner membane and one arm protruding into the matrix, the peripheral arm.The assembly of complex I is a semi-sequential process in which different preassembled subcomplexes are joined to form the holoenzyme.
Synonyms: NADH:ubiquinone oxidoreductase (EC 1.6.5.3) lambda subunit
Functions: protein complex assembly; hydrogen transport; respiratory electron transport chain; mitochondrial inner membrane; oxidative phosphorylation; aerobic respiration
